heliotrine
Rattus norvegicus, Comparative Toxicogenomics Database, MeSH C010178

Heliotrine results in increased expression of mRNA:
- Abcb1b, Adam8, Aldh1a1, Aldh1a7, Atp6v1d, Ccng1, Cdkn1a, Ckap2, Cyria, Ddias, Eda2r, Ephx1, Fas, Gria3, Hsd17b13, Il17rd, Jam3, Knl1, Mastl, Mgmt, Mki67, Mok, Mybl1, Mybl2, Nrcam, Nrg1, Sgcb, Top2a, Tyms (PMID 32419051)
- Adgre4, Amz1, C3ar1, Clec4a1, Emilin2, Fcgr3a, Gnat1, Grk3, Itgal, Itgb2, Mal, Pld4, Pstpip2, Samsn1, Slc13a4, Slc38a7, Stc1, Steap4, Tlr7, Tlr8, Tnfrsf1b, Treml4 (PMID 34185104)

Heliotrine results in decreased expression of mRNA:
- Actg2, Actn2, Ankrd1, Ckm, Ckmt2, Cox6a2, Csrp3, Dnase1l3, Eef1a2, Gpc1, Hjv, Hrc, Mb, Mybpc3, Myh6, Myl4, Myom1, Myoz2, Pln, Sln, Smpx, Srl, Tnnc1, Tnnt2, Trim54 (PMID 34185104)
- Acsm3, Clec4f, Csf1r, Inmt, Stac3 (PMID 32419051)
